CGA (glycoprotein hormones, alpha polypeptide)
Signalling relations curated in SPIKE. Organism: Homo sapiens.

Upstream: LHX4 regulates (effect not stated) CGA by transcription regulation [Kawamata 2002, PMID 12118377] [Sloop 2001, PMID 11470784]
Upstream: ATF3 activates (+) CGA [Xie 2005, PMID 15961508]
Upstream: JUN activates (+) CGA [Xie 2005, PMID 15961508]
Upstream: FOS activates (+) CGA by transcription regulation [Xie 2005, PMID 15961508]
Interacts with: FSHB (Y2H) [PMID 17145710]; CGB8 [PMID 7922031]; PTN (IP) [PMID 16169070, 16713569]; CGB5 (IP) [PMID 16189514]; PTPN12 (Y2H) [PMID 15231748]